Adamtsl4 (MGI:MGI:2389008)
GO-CAM causal activity model. Organism: Mus musculus.

Annotated activities:
- Adamtsl4 acts causally upstream of or within epithelial cell development (results in development of retinal pigment epithelial cell) [mutant phenotype: PMID 26405179]
- Adamtsl4 acts causally upstream of or within extracellular matrix organization [direct assay: PMID 18757743]
Other statements:
- Adamtsl4 (located in extracellular matrix) [direct assay: PMID 18757743]
- Adamtsl4 (located in interstitial matrix (part of ligament)) [direct assay: PMID 18757743]
- Adamtsl4 (located in interstitial matrix (part of tendon)) [direct assay: PMID 18757743]